Organism: Homo sapiens
Source: CORUM
Purification: x-ray crystallography
Reference: PMID 20861839

Subunits (3):
- POLR2A (RNA polymerase II subunit A): DNA-directed RNA polymerase II subunit RPB1
- SSU72 (SSU72 homolog, RNA polymerase II CTD phosphatase): RNA polymerase II subunit A C-terminal domain phosphatase SSU72
- SYMPK (symplekin scaffold protein): Symplekin

Complex: POL2R-SYMPK-SSU72 complex
Functions: RNA processing
